# Sec14l4, SEC14-like 4 (S. cerevisiae) (Mus musculus)

Lipid-related gene in the LIPID MAPS Proteome Database (LMP000685). Gene ID 103655. UniProt Q8R0F9.

Synonyms: AI256582; AW536553; SPF; TAP
Map Location: 11 A1 11
Function: Probable hydrophobic ligand-binding protein; may play a role in the transport of hydrophobic ligands like tocopherol, squalene and phospholipids. {ECO:0000250}.
Similarity: Contains 1 CRAL-TRIO domain. {ECO:0000255 PROSITE- ProRule:PRU00056}.
Similarity: Contains 1 GOLD domain. {ECO:0000255 PROSITE- ProRule:PRU00096}.
GO function: lipid binding (IEA); transporter activity (IEA)
GO component: integral component of membrane (IEA); intracellular (IEA)
Domains: CRAL-TRIO domain; CRAL/TRIO, N-terminal domain; Cellular retinaldehyde binding/alpha-tocopherol transport; GOLD